# 4-Methylthio-2-oxobutanoic acid
KEGG compound C01180
Also called: 4-Methylthio-2-oxobutanoate; 4-(Methylsulfanyl)-2-oxobutanoate; 2-Keto-4-methylthiobutyric acid; 2-Oxo-4-methylthiobutanoate; 2-Oxo-4-methylthiobutanoic acid; MTOB

## Properties
  Formula: C5H8O3S
  Exact mass: 148.0194
  Mol weight: 148.18

## Reactions
  L-Methionine + H2O + Oxygen <=> 4-Methylthio-2-oxobutanoic acid + Ammonia + Hydrogen peroxide (R00648, EC 1.4.3.2)
  L-Methionine + Glyoxylate <=> 4-Methylthio-2-oxobutanoic acid + Glycine (R00652, EC 2.6.1.73)
  D-Methionine + Pyruvate <=> 4-Methylthio-2-oxobutanoic acid + L-Alanine (R03001, EC 2.6.1.41)
  1,2-Dihydroxy-5-(methylthio)pent-1-en-3-one + Oxygen <=> 4-Methylthio-2-oxobutanoic acid + Formate (R07364, EC 1.13.11.54)
  4-Methylthio-2-oxobutanoic acid + L-Glutamate <=> L-Methionine + 2-Oxoglutarate (R07396, EC 2.6.1.5, 2.6.1.57)
  L-Methionine + 2-Oxo acid <=> 4-Methylthio-2-oxobutanoic acid + L-Amino acid (R08618, EC 2.6.1.88)
  4-Methylthio-2-oxobutanoic acid + Acetyl-CoA + H2O <=> 2-(2'-Methylthio)ethylmalic acid + CoA (R08619, EC 2.3.3.17)
  Se-Methyl-L-selenocysteine + 4-Methylthio-2-oxobutanoic acid <=> Methylselenopyruvate + L-Methionine (R09373, EC 2.6.1.-)
  L-Methionine + Indolepyruvate <=> 4-Methylthio-2-oxobutanoic acid + L-Tryptophan (R12055, EC 2.6.1.-)
  L-Glutamine + 4-Methylthio-2-oxobutanoic acid <=> 2-Oxoglutaramate + L-Methionine (R12507, EC 2.6.1.117)
  (2R)-2-Hydroxy-4-(methylsulfanyl)butanoate + NAD+ <=> 4-Methylthio-2-oxobutanoic acid + NADH + H+ (R12964, EC 1.1.1.428)
  (2R)-2-Hydroxy-4-(methylsulfanyl)butanoate + NADP+ <=> 4-Methylthio-2-oxobutanoic acid + NADPH + H+ (R13446, EC 1.1.1.-)
  L-Methionine <=> 4-Methylthio-2-oxobutanoic acid (R13448)

## Pathways
  Cysteine and methionine metabolism (map00270)
  D-Amino acid metabolism (map00470)
  Sulfur metabolism (map00920)
  Glucosinolate biosynthesis (map00966)
  Biosynthesis of plant secondary metabolites (map01060)
  Metabolic pathways (map01100)
  Biosynthesis of secondary metabolites (map01110)
  Microbial metabolism in diverse environments (map01120)
  2-Oxocarboxylic acid metabolism (map01210)

## Modules
  Methionine salvage pathway (M00034)

## Classification
  Lipids > FA  Fatty acyls > FA01 Fatty Acids and Conjugates > FA0106 Oxo fatty acids

## Cross-references
  CAS: 583-92-6
  PubChem: 4407
  LIPIDMAPS: LMFA01060170
  KNApSAcK: C00007474
  PDB-CCD: KMT[PDBj]
  NIKKAJI: J39.561G
